MNXR132747: R06769

Reaction: 3-dimethylallyl-4-hydroxybenzoate + ATP + 3-amino-4,7-dihydroxy-8-methylcoumarin = diphosphate + H(+) + AMP + novobiocic acid
Mass and charge balanced.
Compounds:
- 3-dimethylallyl-4-hydroxybenzoate (MNXM101966; chebi:74155), C12H13O3, charge -1, SMILES CC(C)=CCC1=CC(C(=O)[O-])=CC=C1O
- ATP (MNXM3; chebi:30616), C10H12N5O13P3, charge -4, SMILES NC1=NC=NC2=C1N=CN2[C@@H]1O[C@H](COP(=O)([O-])OP(=O)([O-])OP(=O)([O-])[O-])[C@@H](O)[C@H]1O
- 3-amino-4,7-dihydroxy-8-methylcoumarin (MNXM4327; chebi:74154), C10H9NO4, charge 0, SMILES CC1=C2OC(=O)C(N)=C(O)C2=CC=C1O
- diphosphate (MNXM11; chebi:33019), HO7P2, charge -3, SMILES [H]OP(=O)([O-])OP(=O)([O-])[O-]
- H(+) (MNXM1; mnx:PROTON), H, charge 1, SMILES [H+]
- AMP (MNXM728294; chebi:456215), C10H12N5O7P, charge -2, SMILES NC1=NC=NC2=C1N=CN2[C@@H]1O[C@H](COP(=O)([O-])[O-])[C@@H](O)[C@H]1O
- novobiocic acid (MNXM7599; chebi:73953), C22H20NO6, charge -1, SMILES CC(C)=CCC1=CC(C(=O)NC2=C([O-])C3=C(OC2=O)C(C)=C(O)C=C3)=CC=C1O
EC numbers: 6.3.1.15 (8-demethylnovobiocic acid synthase)

The same reaction in each source database:
- SABIO-RK 6344: ATP + 3-Dimethylallyl-4-hydroxybenzoate + 3-Amino-4,7-dihydroxy-8-methylcoumarin = Diphosphate + AMP + Novobiocic acid
- ModelSEED rxn04585 (R06769): ATP + 3-Dimethylallyl-4-hydroxybenzoate + 3-Amino-4,7-dihydroxy-8-methylcoumarin = PPi + AMP + H+ + Novobiocic acid
